Automatic matches of the figure's words to Homo sapiens gene names (unchecked): CAD, PRODH, COMT

Caption: Metabolic network diagram between phenylpropanoid biosynthesis pathway, pentose phosphate pathway and proline metabolic pathway.
Paper: Proline improves switchgrass growth and development by reduced lignin biosynthesis. Cong Guan, et al. Sci Rep. 2019;9:20117. PMC6934488, F6
Pathway figure: Metabolic network diagram between phenylpropanoid biosynthesis pathway, pentose phosphate pathway and proline metabolic pathway
